Text mining of the figure suggests these Homo sapiens genes: GSX2

Caption: Glutathione biosynthetic pathway. Compounds in bold are discriminating in and are involved in the synthesis of glutathione. Source: adapted from in
Paper: Telling metabolic stories to explore metabolomics data: a case study on the yeast response to cadmium exposure. Paulo Vieira Milreu, et al. Bioinformatics. 2014 Jan 1;30(1):61-70. PMC3866556, F1
Pathway figure: Glutathione biosynthetic pathway
